# Htr3a
Organism: Mus musculus
Protein name: 5-hydroxytryptamine receptor 3A

Ligands in cell-cell communication lists:
1. 5-HT-DOPA (made or released through Ddc): listed by CellChatDB v2; SerotoninDopamin signalling; non-protein signaling
2. 5HT (made or released through Tph1+Tph2+Ddc+Slc18a1+Slc18a2): listed by NeuronChatDB; Neurotransmitter
3. Calcium: listed by MEBOCOST; metabolite receptor
4. Serotonin: listed by MEBOCOST; metabolite receptor; PMID 31342534, 30695556